Organism: Homo sapiens
Source: iPTMnet

Substrates (phosphorylation sites) (1):
- STK11 (serine/threonine kinase 11): S428 (neXtProt); PMID 11297520

Enzyme: RPS6KA6 (ribosomal protein S6 kinase A6)
